Left side:
- 5-bromo-L-tryptophan [5-bromo-L-tryptophan zwitterion]: CHEBI:232362; formula C11H11BrN2O2, charge 0; SMILES [NH3+][C@@H](Cc1c[nH]c2ccc(Br)cc12)C(=O)[O-]
- H2O [water]: CHEBI:15377; formula H2O, charge 0; SMILES O
Right side:
- 5-bromoindole: CHEBI:232364; formula C8H6BrN, charge 0; SMILES Brc1ccc2[nH]ccc2c1
- pyruvate: CHEBI:15361; formula C3H3O3, charge -1; SMILES CC(=O)C(=O)[O-]
- NH4(+) [ammonium]: CHEBI:28938; formula H4N, charge 1; SMILES [NH4+]
Reaction SMILES (left to right): [NH3+][C@@H](CC1=CNC2=C1C=C(Br)C=C2)C(=O)[O-].[H]O[H]>>BrC1=CC2=C(C=C1)NC=C2.CC(=O)C(=O)[O-].[H][N+]([H])([H])[H]
Status: approved, chemically balanced.

Enzymes curated in Swiss-Prot (1 proteins, 1 organisms):
- Aetokthonos hydrillicola (strain Thurmond2011): aetE, 5-bromo-tryptophanase (A0A861BA10; physiological direction left-to-right; experimental; PMID:35142504)

Literature: PMID:35142504

These participants make up RHEA:82523: 5-bromo-L-tryptophan + H2O = 5-bromoindole + pyruvate + NH4(+)
